A KEGG ortholog group

Functional classification:
  KEGG Orthology (KO) > Brite Hierarchies > Protein families: genetic information processing > Ribosome biogenesis
  KEGG Orthology (KO) > Brite Hierarchies > Protein families: genetic information processing > Chromosome and associated proteins
  Enzymes > 2. Transferases > 2.1  Transferring one-carbon groups > 2.1.1  Methyltransferases > 2.1.1.170  this ortholog
  Ribosome biogenesis > Prokaryotic type > rRNA modification factors > 16S rRNA modification factors
  Chromosome and associated proteins > Prokaryotic type > Chromosome partitioning proteins > Other chromosome partitioning proteins

This ortholog is 16S rRNA (guanine527-N7)-methyltransferase.
KEGG ortholog K03501
Symbol: gidB, rsmG
EC: 2.1.1.170

Genes in model organisms:
  Arabidopsis thaliana (thale cress): AT5G50110
  Escherichia coli K-12 MG1655: rsmG
  Bacillus subtilis subsp. subtilis 168: gidB
  Oryza sativa japonica (Japanese rice): 112936043
  Mycobacterium tuberculosis H37Rv: gid
  Pseudomonas aeruginosa PAO1: gidB
  Synechocystis sp. PCC 6803: gidB

Cross-references:
  COG: COG0357
  GO: 0070043

References:
  Okamoto S et al. Loss of a conserved 7-methylguanosine modification in 16S rRNA confers low-level streptomycin resistance in bacteria. Mol Microbiol 63:1096-106 (2007) PMID:17238915
